# raltitrexed
Type: synthetic organic, approved drug

Targets:
thymidylate synthetase [Tyms] (inhibitor, inhibition, selective; pKi 6.4; mouse; PMID 1372358)
thymidylate synthetase [TYMS] (inhibitor, inhibition, selective; pIC50 6.5; human; PMID 22739090)